Regulon: PdxR2 regulon
Species: Zymomonas mobilis subsp. mobilis ZM4
Database: RegPrecise 3
Biological process: Pyridoxine/pyridoxal homeostasis
Regulator family: GntR/MocR
Regulator locus tag: ZMO1854
Regulog: PdxR2 - Sphingomonadales
Regulator type: Transcription factor
Size: 1 genes in 1 operons
Method: comparative genomics reconstruction; positions are relative to the first gene's start codon

Regulated operons:
Operon PF00117
  Site: ACTGGCCTA-(14)-ACTGGCACT-(6)-AGAGCCGGT at -132 (score 14.4)
  PF00117 (ZMO1855): Glutamine amidotransferase class-I
